Il6 (MGI:MGI:96559)
GO-CAM causal activity model. Organism: Mus musculus.

Annotated activities:
- Il6 has cytokine activity [PMID 12925700]
- Il6 has interleukin-6 receptor binding [PMID 1312474]
- Il6 acts causally upstream of or within cellular response to interleukin-1 [PMID 19955433]
- Il6 acts causally upstream of or within defense response to protozoan [PMID 17109471]
- Il6 acts causally upstream of or within response to wounding [PMID 19404405]
- Il6 acts causally upstream of or within positive regulation of DNA-templated transcription [PMID 1373998]
- Il6 acts causally upstream of or within positive regulation of peptidyl-tyrosine phosphorylation [GO_REF:0000008]
- Il6 acts causally upstream of or within positive regulation of T-helper 2 cell differentiation [PMID 12594267]
- Il6 acts causally upstream of or within glucose homeostasis [PMID 24332041]
- Il6 acts causally upstream of or within myeloid cell homeostasis [PMID 24357729]
- Il6 acts causally upstream of or within positive regulation of transcription by RNA polymerase II [GO_REF:0000008]
- Il6 acts causally upstream of or within positive regulation of transcription by RNA polymerase II (input Il17a) [PMID 19666510]
- Il6 acts causally upstream of or within positive regulation of epithelial cell proliferation (occurs in submandibular gland primordium) [PMID 11275690]
- Il6 acts causally upstream of or within muscle cell cellular homeostasis (occurs in skeletal muscle tissue) [PMID 18056981]
- Il6 acts causally upstream of or within interleukin-6-mediated signaling pathway [PMID 1312474]
- Il6 acts causally upstream of or within cellular response to tumor necrosis factor [PMID 19955433]
- Il6 acts causally upstream of or within T cell activation [PMID 18792410]
- Il6 acts causally upstream of or within negative regulation of hormone secretion [PMID 7867561]
- Il6 acts causally upstream of or within positive regulation of MAPK cascade [GO_REF:0000008]
- Il6 acts causally upstream of or within branching involved in salivary gland morphogenesis [PMID 11275690]
- Il6 acts causally upstream of or within regulation of apoptotic process [PMID 11275690]
- Il6 acts causally upstream of or within positive regulation of gene expression [PMID 7959007]
- Il6 acts causally upstream of or within positive regulation of peptidyl-serine phosphorylation [GO_REF:0000008]
- Il6 acts causally upstream of or within regulation of cell population proliferation (occurs in intestine) [PMID 18056981]
- Il6 acts causally upstream of or within cellular response to lipopolysaccharide [PMID 21606371]
- Il6 acts causally upstream of or within neutrophil apoptotic process [PMID 12925700]
- Il6 acts causally upstream of or within epithelial cell proliferation involved in salivary gland morphogenesis [PMID 11275690]
- Il6 acts causally upstream of or within cellular response to hepatocyte growth factor stimulus [PMID 21072211]
- Il6 acts causally upstream of or within positive regulation of cell proliferation in bone marrow [PMID 21048959]
- Il6 acts causally upstream of or within negative regulation of chemokine production [PMID 12925700]
- Il6 has protein binding; input Il16 [PMID 9637508]
Other statements:
- Il6 (located in external side of plasma membrane (part of submandibular gland primordium)) [PMID 11275690]
- Il6 (located in extracellular region (part of macrophage)) [PMID 18261938]
- Il6 (located in extracellular region (part of peritoneal macrophage)) [PMID 11016935]
- Il6 (located in extracellular region (part of serum)) [PMID 16275384]
- Il6 (located in extracellular region) [PMID 18559975]